Pathway figure: E3 Ubiquitin Ligases Pellinos as Regulators of Pattern Recognition Receptor Signaling and Immune responses
Paper: E3 Ubiquitin Ligases Pellinos as Regulators of Pattern Recognition Receptor Signaling and Immune responses. Andrei E. Medvedev, et al. Immunol Rev. ;266(1):109-122. PMC4473797, Figure 4
Possible Homo sapiens genes, matched automatically to the figure's text: TLR2, TLR4, MAL, IRAK1, TRAF6, TLR3, TRAF3, IRF3, TNF

Caption: A: In macrophages, TRIF signaling activates TBK1 and IKKe that activate expression of Pellino-1 via the IRF3-dependent mechanism and also phosphorylate Pellino-1. Pellino-1 promotes K63-linked polyubiquitylation of RIP1 (dashed arrow), leading to recruitment of TAK1 and TAK1-mediated phosphorylation (p) and activation of IKK kinases that mediate activation of NF-κB. B: In microglia cells, TLR2 or TLR4 signal activation of TRAF6 via the MyD88-dependent pathway to activate MAPK and the transcription factor AP-1 that co-operate with NF-κB to initiate transcription of pro-inflammatory cytokine genes. TRAF3 negatively regulates MAPK activation, which is blocked via Pellino-1-mediated K63-linked polyubiquitination of IAP2, leading to IAP2-mediated K48-linked polyubiquitination and degradation of TRAF3.
